Edotreotide
Homo sapiens, Comparative Toxicogenomics Database, MeSH C106246

Edotreotide binds to protein:
- SSTR2 (PMID 10353735)

Interactions in context:
- Edotreotide inhibits the reaction [SST protein binds to SSTR2 protein] (PMID 10353735)
